A human disease entry

Genes:
- FITM2 (fat storage inducing transmembrane protein 2)

The disease described above: Siddiqi syndrome
KEGG disease H02797
Category: Congenital malformation

Siddiqi syndrome (SIDDIS) is a novel autosomal recessive deafness-dystonia syndrome. It has been reported that mutations in FITM2 cause this syndrome. FITM2 is required for normal fat storage and metabolism due to its involvement in partitioning triglycerides into lipid droplets.

Classification:
- Human diseases in ICD-11 classification > 20 Developmental anomalies > Multiple developmental anomalies or syndromes > LD2H  Syndromic genetic deafness

Cross-references:
- ICD-11: LD2H.Y
- OMIM: 618635

References:
- Riedhammer KM et al. First replication that biallelic variants in FITM2 cause a complex deafness-dystonia syndrome. Mov Disord 33:1665-1666 (2018) doi:10.1002/mds.27481
- Shakir A et al. The first case of deafness-dystonia syndrome due to compound heterozygous variants in FITM2. Clin Case Rep 6:1815-1817 (2018) doi:10.1002/ccr3.1719
